otog (ZFIN:ZDB-GENE-120228-1)
Organism: Danio rerio
Type: Gene Ontology causal activity model

Annotated activities:
- otog acts causally upstream of or within otolith tethering [PMID 25758224]
- otog acts causally upstream of or within otolith formation [PMID 28332011]
- otog acts causally upstream of or within otolith development [PMID 20815905]